Relations of Homo sapiens SNAI1 in PhosphoSitePlus, through Pathway Commons

SNAI1 has its phosphorylation controlled by CSNK1E [PMID 15448698, 15647282, 19004823, 19923321, 20305697, 23644467 and 2 more]; CSNK2A1 [PMID 15302935, 19923321, 21406692, 22424773, 22562247, 25850435]; CSNK2B [PMID 15302935, 19923321, 21406692, 22424773, 22562247, 25850435]; DYRK2 [PMID 15647282, 19923321, 20305697, 23644467, 28892081, 31209060]; GSK3B [PMID 15448698, 15647282, 19004823, 19923321, 20305697, 22424773 and 4 more]; LATS2 [PMID 21952048, 30800215, 34335956]; MAPK1 [PMID 15647282, 19923321, 20305697, 23644467, 28892081, 31209060]; MAPK14 [PMID 15448698, 15647282, 19004823, 19923321, 20305697, 31209060]; PAK1 [PMID 15833848, 25125660, 28423359]; PRKACA [PMID 19923321, 20940406, 22276203, 22791710, 37568667]; PRKCZ [PMID 30804505]; PRKD1 [PMID 19923321, 20940406, 22276203, 22791710, 37568667]; STK39 [PMID 21952048, 30800215, 34335956].